Biosynthesis of desferrioxamin B, desferrioxamine E in Streptomyces coelicolor A3(2)

Organism: Streptomyces coelicolor A3(2) (NCBI taxon 100226)
Biosynthetic class: other
Locus: AL645882.2, positions 3033355-3040682. Evidence linking the locus to the compound: Knock-out studies; Enzymatic assays
Annotation: completeness complete, quality questionable.

Compounds
- desferrioxamin B: C25H48N6O8, 560.3534 Da; SMILES CC(=O)N(O)CCCCCNC(=O)CCC(=O)N(O)CCCCCNC(=O)CCC(=O)N(O)CCCCCN; bioactivity: siderophore; database ids npatlas:NPA09012
- desferrioxamine E: C27H48N6O9, 600.3483 Da; SMILES C1CCNC(=O)CCC(=O)N(CCCCCNC(=O)CCC(=O)N(CCCCCNC(=O)CCC(=O)N(CC1)O)O)O; bioactivity: siderophore; database ids pubchem:161532

Genes, in cluster order
- DesE (CAB87217.1; 349 aa, + strand): Ferric-siderophore lipoprotein receptor. role: transport (shown by knock-out)
- DesF (CAB87218.1; 281 aa, + strand): Ferric-siderophore hydrolase. predicted role: other
- SCO2782 (CAB87219.1; 480 aa, + strand): putative pyridoxal-dependent decarboxylase. predicted role: biosynthetic, additional; domain order Aminotran_5
- SCO2783 (CAB87220.1; 413 aa, + strand): putative monooxygenase. predicted role: biosynthetic, additional
- DesC (CAB87221.1; 184 aa, + strand): Acyl CoA acyl transferase. role: scaffold biosynthesis
- DesD (CAB87222.1; 595 aa, + strand): ATP-dependent siderophore synthetase (IucA-IucC family). role: scaffold biosynthesis (shown by knock-out; activity assay); domains IucA_IucC

References: PMID 15600304, PMID 17074905, PMID 17704771, PMID 21342472